Glycolysis/Gluconeogenesis in Escherichia coli BW2952
Subsystem of iBWG_1329, a genome-scale metabolic model of Escherichia coli BW2952. It holds 22 reactions and 32 genes.

1. Glucose-1-phosphatase, EC 3.1.3.10
   D-Glucose 1-phosphate + H2O -> D-Glucose + Phosphate  (periplasm)
   Genes: BWG_RS04745
   Rhea 19933, 19936; KEGG R00304; MetaNetX MNXR99844

2. Enolase, EC 4.2.1.11
   D-Glycerate 2-phosphate <-> H2O + Phosphoenolpyruvate  (cytosol)
   Genes: BWG_RS13895
   Rhea 10166, 10165; KEGG R00658; MetaNetX MNXR97932

3. Pyruvate kinase, EC 2.7.1.40
   ADP + H+ + Phosphoenolpyruvate -> ATP + Pyruvate  (cytosol)
   Genes: BWG_RS09185 or BWG_RS08230
   Rhea 18160, 18159; KEGG R00200; MetaNetX MNXR103371

4. Pyruvate dehydrogenase, EC 1.8.1.4, 1.2.1.51, 1.2.4.1, 2.3.1.12
   CoA + NAD+ + Pyruvate -> Acetyl-CoA + CO2 + NADH  (cytosol)
   Genes: BWG_RS00580 and aceF and BWG_RS00590
   Rhea 28043, 28045; KEGG R00209; MetaNetX MNXR102425

5. Phosphoenolpyruvate synthase, EC 2.7.9.2
   ATP + H2O + Pyruvate -> AMP + 2 H+ + Phosphoenolpyruvate + Phosphate  (cytosol)
   Genes: BWG_RS08365
   Rhea 11364, 11367; KEGG R00199; MetaNetX MNXR103140

6. Phosphoglycerate mutase, EC 5.4.2.1, 5.4.2.11, 5.4.2.12
   D-Glycerate 2-phosphate <-> 3-Phospho-D-glycerate  (cytosol)
   Genes: BWG_RS18225 or BWG_RS22725 or gpmA
   Rhea 15902, 15903; KEGG R01518; MetaNetX MNXR102547

7. Phosphoglycerate kinase, EC 2.7.2.3
   3-Phospho-D-glycerate + ATP <-> 3-Phospho-D-glyceroyl phosphate + ADP  (cytosol)
   Genes: BWG_RS14660
   Rhea 14801, 14804; KEGG R01512; MetaNetX MNXR102538

8. Glyceraldehyde-3-phosphate dehydrogenase, EC 1.2.1.12, 1.2.1.59
   Glyceraldehyde 3-phosphate + NAD+ + Phosphate <-> 3-Phospho-D-glyceroyl phosphate + H+ + NADH  (cytosol)
   Genes: BWG_RS08770
   Rhea 10303, 10300; KEGG R01061; MetaNetX MNXR100040

9. Fructose-bisphosphate aldolase, EC 4.1.2.13
   D-Fructose 1,6-bisphosphate <-> Dihydroxyacetone phosphate + Glyceraldehyde 3-phosphate  (cytosol)
   Genes: BWG_RS10405 or BWG_RS08740 or BWG_RS14655
   Rhea 14729, 14732; KEGG R01068; MetaNetX MNXR99459

10. Triose-phosphate isomerase, EC 5.3.1.1
   Dihydroxyacetone phosphate <-> Glyceraldehyde 3-phosphate  (cytosol)
   Genes: BWG_RS19825
   Rhea 18587, 18588; KEGG R01015; MetaNetX MNXR104918

11. Fructose 6-phosphate aldolase, EC 4.1.2
   D-Fructose 6-phosphate <-> Dihydroxyacetone + Glyceraldehyde 3-phosphate  (cytosol)
   Genes: BWG_RS03820 or BWG_RS19970
   Rhea 28002, 28003; MetaNetX MNXR99075

12. Fructose-bisphosphatase, EC 3.1.3.11
   D-Fructose 1,6-bisphosphate + H2O -> D-Fructose 6-phosphate + Phosphate  (cytosol)
   Genes: BWG_RS19855 or BWG_RS21810 or BWG_RS14680
   Rhea 11067, 11065; MetaNetX MNXR99465

13. Phosphofructokinase, EC 2.7.1.11
   ATP + D-Fructose 6-phosphate -> ADP + D-Fructose 1,6-bisphosphate + H+  (cytosol)
   Genes: BWG_RS19810 or BWG_RS08475
   Rhea 16111, 16109; MetaNetX MNXR102507

14. Glucose-6-phosphate isomerase, EC 5.3.1.9
   D-Glucose 6-phosphate <-> D-Fructose 6-phosphate  (cytosol)
   Genes: BWG_RS20365
   MetaNetX MNXR102535

15. Glucose-6-phosphate phosphatase, EC 3.1.3.9, 3.1.3.58
   D-Glucose 6-phosphate + H2O -> D-Glucose + Phosphate  (cytosol)
   Genes: BWG_RS03805
   Rhea 16691, 16689; KEGG R00303; MetaNetX MNXR99912

16. Hexokinase (D-glucose:ATP), EC 2.7.1.1, 2.7.1.2
   ATP + D-Glucose -> ADP + D-Glucose 6-phosphate + H+  (cytosol)
   Genes: BWG_RS11895
   Rhea 17827, 17828; KEGG R00299; MetaNetX MNXR100612

17. Glycogen phosphorylase
   Glycogen + Phosphate -> D-Glucose 1-phosphate  (cytosol)
   Genes: BWG_RS17170
   MetaNetX MNXR100214

18. Glucose-1-phosphate adenylyltransferase, EC 2.7.7.27
   ATP + D-Glucose 1-phosphate + H+ -> ADPglucose + Diphosphate  (cytosol)
   Genes: BWG_RS17230
   Rhea 12122, 12121; KEGG R00948; MetaNetX MNXR100243

19. Glycogen synthase (ADPGlc), EC 2.4.1.21
   ADPglucose -> ADP + Glycogen + H+  (cytosol)
   Genes: BWG_RS17225
   MetaNetX MNXR100223

20. 1,4-alpha-glucan branching enzyme (glycogen -> bglycogen), EC 2.4.1.18
   Glycogen -> Branching glycogen  (cytosol)
   Genes: BWG_RS17240
   MetaNetX MNXR100155

21. Glycogen phosphorylase, EC 2.4.1.1
   Branching glycogen + Phosphate -> D-Glucose 1-phosphate  (cytosol)
   Genes: BWG_RS17170
   MetaNetX MNXR100215

22. Glycogen debranching enzyme (bglycogen -> glycogen), EC 2.4.1.18
   Branching glycogen -> Glycogen  (cytosol)
   Genes: BWG_RS17235
   MetaNetX MNXR100155

Genes: BWG_RS10405, BWG_RS08740, BWG_RS14655, BWG_RS19855, BWG_RS21810, BWG_RS14680, BWG_RS03805, BWG_RS17170, BWG_RS04745, BWG_RS08770, BWG_RS17240, BWG_RS17225, BWG_RS17235, BWG_RS13895, BWG_RS17230, BWG_RS03820, BWG_RS19970, BWG_RS11895, BWG_RS14660, BWG_RS19810, BWG_RS08475, BWG_RS00580, aceF, BWG_RS00590, BWG_RS20365, BWG_RS18225, BWG_RS22725, gpmA, BWG_RS09185, BWG_RS08230, BWG_RS08365, BWG_RS19825